MNXR108476: 11-deoxycorticosterone,reduced ferredoxin:oxygen oxidoreductase (11-hydroxylating)

Reaction: 2 a reduced ferredoxin [iron-sulfur] cluster + 2 H(+) + 21-hydroxyprogesterone + O2 = 2 an oxidized ferredoxin [iron-sulfur] cluster + corticosterone + H2O
Mass and charge balanced.
EC numbers: 1.14.15.4 (steroid 11beta-monooxygenase)

The same reaction in each source database:
- KEGG R03851 (11-deoxycorticosterone,reduced ferredoxin:oxygen oxidoreductase (11-hydroxylating)): 11-Deoxycorticosterone + 2 Reduced ferredoxin + Oxygen + 2 H+ <=> Corticosterone + 2 Oxidized ferredoxin + H2O
